Plb1, phospholipase B1 (Rattus norvegicus)
==========================================

Lipid-related gene in the LIPID MAPS Proteome Database (LMP012960). Gene ID 192259. UniProt O54728.

Synonyms: Phlpb;
Alternate names: phospholipase B1, membrane-associated; PLB/LIP; phospholipase B; phospholipase B/lipase;
Map Location: 6q13
EC Number: 3.1.1.4
Summary: exhibits broad lipolytic activities (PLA2, lysophospholipase, and lipase activities); may mediate terminal digestion, or membrane digestion, of dietary lipids and biliary phospholipids [RGD, Feb 2006]
Catalytic Activity: 2-lysophosphatidylcholine + H(2)O = glycerophosphocholine + a carboxylate.
Catalytic Activity: Phosphatidylcholine + H(2)O = 1- acylglycerophosphocholine + a carboxylate.
Enzyme Regulation: Inhibited by diisopropyl fluorophosphate.
Function: Membrane-associated phospholipase. Exhibits a calcium- independent broad substrate specificity including phospholipase A2/lysophospholipase activity. Preferential hydrolysis at the sn-2 position of diacylphospholipids and diacyglycerol, whereas it shows no positional specificity toward triacylglycerol. Exhibits also esterase activity toward p-nitrophenyl. May act on the brush border membrane to facilitate the absorption of digested lipids. {ECO:0000269 PubMed:11401559, ECO:0000269 PubMed:9442064, ECO:0000269 PubMed:9442065}.
Ptm: Undergoes proteolytic cleavage in the ileum
Similarity: Belongs to the 'GDSL' lipolytic enzyme family. Phospholipase B1 subfamily
Subcellular Location: Apical cell membrane ; Single- pass type I membrane protein {ECO:0000269 PubMed:9442064, ECO:0000269 PubMed:9442065}. Note=Present in the intestinal brush border membranes.
Tissue Specificity: Expressed in the ileum mucosa, Paneth cells spermatocytes, spermatids and sperm (at protein level). Expressed in the ileum, jejunum, esophagus and testis
KEGG pathways: alpha-Linolenic acid metabolism; Arachidonic acid metabolism; Ether lipid metabolism; Glycerophospholipid metabolism; Linoleic acid metabolism; Metabolic pathways; Vitamin digestion and absorption
GO function: lysophospholipase activity (IDA); phospholipase A2 activity (IDA); retinyl-palmitate esterase activity (IDA)
GO process: lipid catabolic process (IEA); phospholipid metabolic process (IDA); retinol metabolic process (IDA)
GO component: brush border membrane (IDA); integral component of membrane (IEA)
Domains: Lipase, GDSL; Lipase, GDSL, active site